4-Hydroxyphenyl-4-hydroxybenzoate + H2O <=> 4-Hydroxybenzoate + Hydroquinone
KEGG reaction R09105

Equation
4-Hydroxyphenyl-4-hydroxybenzoate + H2O <=> 4-Hydroxybenzoate + Hydroquinone

Compounds
  H2O (C00001, H2O)
  4-Hydroxybenzoate (C00156, C7H6O3)
  Hydroquinone (C00530, C6H6O2)
  4-Hydroxyphenyl-4-hydroxybenzoate (C18216, C13H10O4)

Substrate-product pairs
  4-Hydroxybenzoate / 4-Hydroxyphenyl-4-hydroxybenzoate (RC00475)
  Hydroquinone / 4-Hydroxyphenyl-4-hydroxybenzoate (RC00476)

Pathways
  Bisphenol degradation (map00363)
  Microbial metabolism in diverse environments (map01120)

Enzymes
  (EC 3.1.1.-)

Comment
  4-hydroxyphenyl-4-hydroxybenzoate hydrolase
